MNXR203125: reaction in the MetaNetX namespace

Reaction: nitrite + 1,3-dinitroglycerol + NAD(+) = NADH + nitroglycerin
Mass and charge balanced.
Compounds:
- nitrite (MNXM107; chebi:16301), NO2, charge -1, SMILES O=N[O-]
- 1,3-dinitroglycerol (MNXM32290; chebi:18921), C3H6N2O7, charge 0, SMILES O=[N+]([O-])OCC(O)CO[N+](=O)[O-]
- NAD(+) (MNXM8; chebi:57540), C21H26N7O14P2, charge -1, SMILES NC(=O)C1=CC=C[N+]([C@@H]2O[C@H](COP(=O)([O-])OP(=O)([O-])OC[C@H]3O[C@@H](N4C=NC5=C4N=CN=C5N)[C@H](O)[C@@H]3O)[C@@H](O)[C@H]2O)=C1
- NADH (MNXM10; chebi:57945), C21H27N7O14P2, charge -2, SMILES NC(=O)C1=CN([C@@H]2O[C@H](COP(=O)([O-])OP(=O)([O-])OC[C@H]3O[C@@H](N4C=NC5=C4N=CN=C5N)[C@H](O)[C@@H]3O)[C@@H](O)[C@H]2O)C=CC1
- nitroglycerin (MNXM12469; chebi:28787), C3H5N3O9, charge 0, SMILES O=[N+]([O-])OCC(CO[N+](=O)[O-])O[N+](=O)[O-]

The same reaction in each source database:
- Rhea 80155: nitroglycerin + NADH = 1,3-dinitroglycerol + nitrite + NAD(+)
